Nucleotide Salvage Pathways in Salmonella enterica subsp. enterica serovar Typhimurium str. LT2
Subsystem of OptFlux repository model iRR1083, a genome-scale metabolic model of Salmonella enterica subsp. enterica serovar Typhimurium str. LT2. It holds 84 reactions and 41 genes.

1. adenylate kinase (ADK1), EC 2.7.4.3
   AMP + ATP <-> 2 ADP  (cytosol)
   Genes: adk [STM0488]

2. guanylate kinase aMPgTP (ADK3), EC 2.7.4.8
   AMP + GTP <-> ADP + GDP  (cytosol)
   Genes: adk [STM0488]

3. adentylate kinase ITP (ADK4)
   AMP + ITP <-> ADP + IDP  (cytosol)
   Genes: adk [STM0488]

4. adenylate cyclase (ADNCYC), EC 4.6.1.1
   ATP -> cAMP + Diphosphate  (cytosol)
   Genes: cyaA [STM3939]

5. AMP nucleosidase (AMPN), EC 3.2.2.4
   AMP + H2O -> Adenine + alpha D Ribose 5 phosphate  (cytosol)
   Genes: amn [STM2009]

6. adenine phosphoribosyltransferase (ADPT), EC 2.4.2.7
   Adenine + 5 Phospho alpha D ribose 1 diphosphate -> AMP + Diphosphate  (cytosol)
   Genes: apt [STM0483]

7. purine nucleoside phosphorylase Adenosine (PUNP1), EC 2.4.2.1
   Adenosine + Phosphate <-> Adenine + alpha D Ribose 1 phosphate  (cytosol)
   Genes: deoD [STM4570]

8. purine nucleoside phosphorylase Deoxyadenosine (PUNP2), EC 2.4.2.1
   Deoxyadenosine + Phosphate <-> 2 Deoxy D ribose 1 phosphate + Adenine  (cytosol)
   Genes: deoD [STM4570]

9. purine nucleoside phosphatase deoxyuridine (DURIPP), EC 2.4.2.2
   Deoxyuridine + Phosphate <-> 2 Deoxy D ribose 1 phosphate + Uracil  (cytosol)
   Genes: deoA [STM4568]

10. purine nucleoside phosphorylase Deoxyguanosine (PUNP4), EC 2.4.2.1
   Deoxyguanosine + Phosphate <-> 2 Deoxy D ribose 1 phosphate + Guanine  (cytosol)
   Genes: deoD [STM4570]

11. purine nucleoside phosphorylase Deoxyinosine (PUNP6), EC 2.4.2.1
   Deoxyinosine + Phosphate <-> 2 Deoxy D ribose 1 phosphate + Hypoxanthine  (cytosol)
   Genes: deoD [STM4570]

12. thymidine phosphorylase (TMDPP), EC 2.4.2.4
   Phosphate + Thymidine <-> 2 Deoxy D ribose 1 phosphate + Thymine  (cytosol)
   Genes: deoA [STM4568]

13. hypoxanthine phosphoribosyltransferase Hypoxanthine (HXPRT), EC 2.4.2.8
   Hypoxanthine + 5 Phospho alpha D ribose 1 diphosphate -> IMP + Diphosphate  (cytosol)
   Genes: gpt [STM0317] or hpt [STM0170]

14. purine nucleoside phosphorylase Inosine (PUNP5), EC 2.4.2.1
   Inosine + Phosphate <-> Hypoxanthine + alpha D Ribose 1 phosphate  (cytosol)
   Genes: deoD [STM4570]

15. purine nucleoside phosphorylase Guanosine (PUNP3), EC 2.4.2.1
   Guanosine + Phosphate <-> Guanine + alpha D Ribose 1 phosphate  (cytosol)
   Genes: deoD [STM4570]

16. guanine phosphoribosyltransferase (GUAPRT), EC 2.4.2.22, 2.4.2.7, 2.4.2.8
   Guanine + 5 Phospho alpha D ribose 1 diphosphate -> GMP + Diphosphate  (cytosol)
   Genes: gpt [STM0317] or hpt [STM0170]

17. guanylate kinase GMPATP (GK1), EC 2.7.4.8
   ATP + GMP <-> ADP + GDP  (cytosol)
   Genes: gmk [STM3740]

18. 5 nucleotidase GMP (NTD9), EC 3.1.3.5
   GMP + H2O -> Guanosine + Phosphate  (cytosol)
   Genes: surE [STM2927]

19. guanosine kinase (GSNK), EC 2.7.1.73
   ATP + Guanosine -> ADP + GMP + H  (cytosol)
   Genes: gsk [STM0491]

20. pyrimidine nucleoside phosphorylase uracil (PYNP2), EC 2.4.2.2
   Phosphate + Uridine <-> alpha D Ribose 1 phosphate + Uracil  (cytosol)
   Genes: udp [STM3968]

21. pseudouridylate synthase (PSUDS), EC 4.2.1.70
   alpha D Ribose 5 phosphate + Uracil -> H2O + Pseudouridine 5 phosphate  (cytosol)
   Genes: rluD [STM2662] or rluC [STM1187]

22. uracil phosphoribosyltransferase (UPPRT), EC 2.4.2.9
   5 Phospho alpha D ribose 1 diphosphate + Uracil -> Diphosphate + UMP  (cytosol)
   Genes: upp [STM2498]

23. 5 nucleotidase UMP (NTD2), EC 3.1.3.5
   H2O + UMP -> Phosphate + Uridine  (cytosol)
   Genes: yjjG [STM4559]

24. pyrimidine nucleosidase uridine (PYRNS1), EC 3.2.2.8
   H2O + Uridine -> D Ribose + Uracil  (cytosol)
   Genes: rihC [STM0051] or ybeK [STM0661]

25. uridine kinase GTPUridine (URIK2), EC 2.7.1.48
   GTP + Uridine -> GDP + H + UMP  (cytosol)
   Genes: udk [STM2122]

26. UMP kinase (UMPK), EC 2.7.4.14, 2.7.4.22, 2.7.4.4
   ATP + UMP <-> ADP + UDP  (cytosol)
   Genes: cmk [STM0980] or pyrH [STM0218]

27. bis 5 nucleosyl tetraphosphatase (AP4AH), EC 3.6.1.41
   P1 P4 Bis 5 adenosyl tetraphosphate + H2O -> 2 ADP + 2 H  (cytosol)
   Genes: apaH [STM0088]

28. Ap5A hydrolase (AP5AH), EC 3.6.1.61
   P1 P5 Bis 5 adenosyl pentaphosphate + H2O -> ADP + ATP + 2 H  (cytosol)
   Genes: apaH [STM0088]

29. CMP nucleosidase (CMPN), EC 3.2.2.10
   CMP + H2O -> Cytosine + alpha D Ribose 5 phosphate  (cytosol)

30. Cytosine deaminase (CSND), EC 3.5.4.1
   Cytosine + H + H2O -> Ammonium + Uracil  (cytosol)
   Genes: STM3334

31. cytidine deaminase (CYTD), EC 3.5.4.5
   Cytidine + H + H2O -> Ammonium + Uridine  (cytosol)
   Genes: cdd [STM2183]

32. cytidine kinase GTP (CYTDK2), EC 2.7.1.213, 2.7.1.48
   Cytidine + GTP -> CMP + GDP + H  (cytosol)
   Genes: udk [STM2122]

33. cytidylate kinase CMP (CYTK1), EC 2.7.4.14
   ATP + CMP <-> ADP + CDP  (cytosol)
   Genes: cmk [STM0980]

34. nucleoside diphosphate kinase ATPCDP (NDPK3), EC 2.7.4.6
   ATP + CDP <-> ADP + CTP  (cytosol)
   Genes: ndk [STM2526]

35. Nucleoside triphosphate pyrophosphorylase ctp (NTPP4), EC 3.6.1.65, 3.6.1.8, 3.6.1.9
   CTP + H2O -> CMP + H + Diphosphate  (cytosol)
   Genes: mazG [STM2954]

36. ribonucleoside diphosphate reductase CDP (RNDR3), EC 1.17.4.1
   CDP + Reduced thioredoxin -> dCDP + H2O + Oxidized thioredoxin  (cytosol)
   Genes: (nrdA [STM2277] and nrdB [STM2278]) or (nrdE [STM2807] and nrdF [STM2808])

37. cytidylate kinase dCMP (CYTK2), EC 2.7.4.14
   ATP + dCMP <-> ADP + dCDP  (cytosol)
   Genes: cmk [STM0980]

38. nucleoside diphosphate kinase ATPdCDP (NDPK7), EC 2.7.4.6
   ATP + dCDP <-> ADP + dCTP  (cytosol)
   Genes: ndk [STM2526]

39. dCTP deaminase (DCTPD), EC 3.5.4.13
   dCTP + H + H2O -> dUTP + Ammonium  (cytosol)
   Genes: dcd [STM2121]

40. dUTP diphosphatase (DUTPDP), EC 3.6.1.23
   dUTP + H2O -> dUMP + H + Diphosphate  (cytosol)
   Genes: dut [STM3731]

41. 5 nucleotidase dUMP (NTD1), EC 3.1.3.5
   dUMP + H2O -> Deoxyuridine + Phosphate  (cytosol)
   Genes: STM2332 or yjjG [STM4559]

42. deoxyuridine kinase ATPDeoxyuridine (DURIK1), EC 2.7.1.145, 2.7.1.21
   ATP + Deoxyuridine -> ADP + dUMP + H  (cytosol)
   Genes: tdk [STM1750]

43. thymidylate synthase (TMDS), EC 2.1.1.45
   dUMP + 5 10 Methylenetetrahydrofolate -> 7 8 Dihydrofolate + dTMP  (cytosol)
   Genes: thyA [STM3001]

44. dTMP kinase (DTMPK), EC 2.7.4.9
   ATP + dTMP <-> ADP + dTDP  (cytosol)
   Genes: tmk [STM1200]

45. nucleoside diphosphate kinase ATPdTDP (NDPK4), EC 2.7.4.6
   ATP + dTDP <-> ADP + dTTP  (cytosol)
   Genes: ndk [STM2526]

46. Nucleoside triphosphate pyrophosphorylase dttp (NTPP7), EC 3.6.1.19, 3.6.1.9
   dTTP + H2O -> dTMP + H + Diphosphate  (cytosol)
   Genes: mazG [STM2954]

47. 5 nucleotidase dTMP (NTD5), EC 3.1.3.5
   dTMP + H2O -> Phosphate + Thymidine  (cytosol)
   Genes: yjjG [STM4559] or STM2332

48. thymidine kinase ATPthymidine (TMDK1), EC 2.7.1.21
   ATP + Thymidine -> ADP + dTMP + H  (cytosol)
   Genes: tdk [STM1750]

49. uridylate kinase dUMP (URIDK3), EC 2.7.4.4
   ATP + dUMP <-> ADP + dUDP  (cytosol)
   Genes: pyrH [STM0218]

50. nucleoside diphosphate kinase ATPdUDP (NDPK6), EC 2.7.4.6
   ATP + dUDP <-> ADP + dUTP  (cytosol)
   Genes: ndk [STM2526]

51. dCTP diphosphatase (NTPP3), EC 3.6.1.12
   dCTP + H2O -> dCMP + H + Diphosphate  (cytosol)
   Genes: mazG [STM2954]

52. 5 nucleotidase dCMP (NTD3), EC 3.1.3.5
   dCMP + H2O -> Deoxycytidine + Phosphate  (cytosol)
   Genes: STM2332

53. deoxycytidine deaminase (DCYTD), EC 3.5.4.14
   Deoxycytidine + H + H2O -> Deoxyuridine + Ammonium  (cytosol)
   Genes: cdd [STM2183]

54. Gp4G hydrolase (GP4GH)
   P1 P4 Bis 5 guanosyl tetraphosphate + H2O -> 2 GDP + 2 H  (cytosol)
   Genes: apaH [STM0088]

55. ITP pyrophosphatase (ITPASE2)
   H2O + ITP -> H + IMP + Diphosphate  (cytosol)
   Genes: yggV [STM3103]

56. nucleoside diphosphate kinase ATPGDP (NDPK1), EC 2.7.4.6
   ATP + GDP <-> ADP + GTP  (cytosol)
   Genes: ndk [STM2526]

57. nucleoside diphosphate kinase ATPUDP (NDPK2), EC 2.7.4.6
   ATP + UDP <-> ADP + UTP  (cytosol)
   Genes: ndk [STM2526]

58. Nucleoside triphosphate pyrophosphorylase utp (NTPP8), EC 3.6.1.8, 3.6.1.9
   H2O + UTP -> H + Diphosphate + UMP  (cytosol)
   Genes: mazG [STM2954]

59. 5 nucleotidase AMP (NTD7), EC 3.1.3.5
   AMP + H2O -> Adenosine + Phosphate  (cytosol)
   Genes: surE [STM2927]

60. Adenosine deaminase (ADA), EC 3.5.4.4
   Adenosine + H + H2O -> Inosine + Ammonium  (cytosol)
   Genes: add [STM1463]

61. inosine kinase (INSK), EC 2.7.1.73
   ATP + Inosine -> ADP + H + IMP  (cytosol)
   Genes: gsk [STM0491]

62. purine nucleosidase inosine (PNS3), EC 3.2.2.1
   H2O + Inosine -> Hypoxanthine + D Ribose  (cytosol)
   Genes: rihC [STM0051]

63. adenosine kinase (ADNK1), EC 2.7.1.20
   Adenosine + ATP -> ADP + AMP + H  (cytosol)
   Genes: adk [STM0488]

64. purine nucleosidase adenosine (PNS1), EC 3.2.2.1
   Adenosine + H2O -> Adenine + D Ribose  (cytosol)
   Genes: rihC [STM0051]

65. Nucleoside triphosphate pyrophosphorylase gtp (NTPP2), EC 3.6.1.-, 3.6.1.8, 3.6.1.9
   GTP + H2O -> GMP + H + Diphosphate  (cytosol)
   Genes: mutT [STM0137] or mazG [STM2954]

66. Nucleoside triphosphate pyrophosphorylase atp (NTPP6), EC 3.6.1.8, 3.6.1.9
   ATP + H2O -> AMP + H + Diphosphate  (cytosol)
   Genes: mazG [STM2954]

67. Nucleoside triphosphate tripolyhydrolase (NTPTP2), EC 3.1.5.1
   GTP + H2O -> Guanosine + Inorganic triphosphate  (cytosol)
   Genes: dgt [STM0208]

68. purine nucleosidase xanthosine (PNS4), EC 3.2.2.1
   H2O + Xanthosine -> D Ribose + Xanthine  (cytosol)
   Genes: rihC [STM0051]

69. xanthine phosphoribosyltransferase (XPPT), EC 2.4.2.22
   5 Phospho alpha D ribose 1 diphosphate + Xanthine -> Diphosphate + Xanthosine 5 phosphate  (cytosol)
   Genes: gpt [STM0317]

70. PpGpp phosphohydrolase (PPGPP), EC 3.1.7.2
   Guanosine 3 5 bis diphosphate + H2O <-> GDP + Diphosphate  (cytosol)
   Genes: spoT [STM3742]

71. pyrimidine nucleosidase Cytidine (PYRNS2), EC 3.2.2.8
   Cytidine + H2O -> Cytosine + D Ribose  (cytosol)
   Genes: ybeK [STM0661]

72. ribonucleoside diphosphate reductase ADP (RNDR1), EC 1.17.4.1
   ADP + Reduced thioredoxin -> dADP + H2O + Oxidized thioredoxin  (cytosol)
   Genes: nrdA [STM2277] and nrdB [STM2278]

73. deoxyadenylate kinase (DADK), EC 2.7.4.11
   ATP + dAMP <-> ADP + dADP  (cytosol)
   Genes: adk [STM0488]

74. nucleoside diphosphate kinase ATPdADP (NDPK8), EC 2.7.4.6
   ATP + dADP <-> ADP + dATP  (cytosol)
   Genes: ndk [STM2526]

75. Nucleoside triphosphate pyrophosphorylase datp (NTPP5), EC 3.6.1.19, 3.6.1.9
   dATP + H2O -> dAMP + H + Diphosphate  (cytosol)
   Genes: mazG [STM2954]

76. 5 nucleotidase dAMP (NTD6), EC 3.1.3.5
   dAMP + H2O -> Deoxyadenosine + Phosphate  (cytosol)
   Genes: STM2332

77. Deoxyadenosine deaminase (DADA), EC 3.5.4.4
   Deoxyadenosine + H + H2O -> Deoxyinosine + Ammonium  (cytosol)
   Genes: add [STM1463]

78. ribonucleoside diphosphate reductase GDP (RNDR2), EC 1.17.4.1
   GDP + Reduced thioredoxin -> dGDP + H2O + Oxidized thioredoxin  (cytosol)
   Genes: nrdA [STM2277] and nrdB [STM2278]

79. deoxyguanylate kinase dGMPATP (DGK1), EC 2.7.4.12, 2.7.4.13, 2.7.4.8
   ATP + dGMP <-> ADP + dGDP  (cytosol)
   Genes: gmk [STM3740]

80. nucleoside diphosphate kinase ATPdGDP (NDPK5), EC 2.7.4.6
   ATP + dGDP <-> ADP + dGTP  (cytosol)
   Genes: ndk [STM2526]

81. dGTPase (DGTPH), EC 3.1.5.1
   dGTP + H2O -> Deoxyguanosine + Inorganic triphosphate  (cytosol)
   Genes: dgt [STM0208]

82. Nucleoside triphosphate pyrophosphorylase dgtp (NTPP1), EC 3.6.1.-, 3.6.1.19, 3.6.1.9
   dGTP + H2O -> dGMP + H + Diphosphate  (cytosol)
   Genes: mutT [STM0137] or mazG [STM2954]

83. 5 nucleotidase dGMP (NTD8), EC 3.1.3.5
   dGMP + H2O -> Deoxyguanosine + Phosphate  (cytosol)
   Genes: surE [STM2927] or STM2332

84. ribonucleoside diphosphate reductase UDP (RNDR4), EC 1.17.4.1
   Reduced thioredoxin + UDP -> dUDP + H2O + Oxidized thioredoxin  (cytosol)
   Genes: nrdA [STM2277] and nrdB [STM2278]

Genes: add, adk, cyaA, apt, amn, apaH, STM3334, cdd, udk, cmk, dcd, gmk, dgt, tmk, tdk, deoA, dut, gsk, gpt, hpt, yggV, ndk, STM2332, yjjG, surE, mutT, mazG, rihC, spoT, rluD, rluC, deoD, udp, ybeK, nrdA, nrdB, nrdE, nrdF, thyA, pyrH, upp